gly-asn (cpd23855) in ModelSEED biochemistry

formula C6H11N3O4, charge 0, mass 189.0; SMILES NC(=O)C[C@H](NC(=O)C[NH3+])C(=O)[O-]; InChIKey FUESBOMYALLFNI-VKHMYHEASA-N

Synonyms: (2S)-4-amino-2-[(azaniumylacetyl)amino]-4-oxobutanoate; GN zwitterion; Gly-L-Asn zwitterion; glycyl-L-asparagine zwitterion; glycyl-asparagine; glycylasparagine zwitterion

MetaCyc CPD-13395; ChEBI 74391

Formed in:
- H2O [inside] + ATP [inside] + gly-asn [outside] => ADP [inside] + Phosphate [inside] + H+ [inside] + gly-asn [inside] (rxn18648, EC 3.6.3.23)
Consumed in:
- H2O + gly-asn <=> Glycine + L-Asparagine (rxn18041, EC 3.4.13.18)